A lipid-related gene of Drosophila melanogaster (LIPID MAPS Proteome Database).

Similarity: Belongs to the type-B carboxylesterase/lipase family.
GO function: carboxylic ester hydrolase activity (IDA)
GO process: determination of adult lifespan (IMP); lipid storage (IMP); metabolic process (IDA); response to organophosphorus (IMP)
GO component: cytoplasm (IDA); lipid particle (IDA)
Domains: Alpha/Beta hydrolase fold; Carboxylesterase type B, active site; Carboxylesterase, type B

This is alpha-Est7, alpha-Esterase-7 (Drosophila melanogaster).